Organism: Homo sapiens
Source: CORUM
Cell line: HEK293 cells
Purification: coimmunoprecipitation
Reference: PMID 11090355

Subunits (3):
- MAP2K4 (mitogen-activated protein kinase kinase 4): Dual specificity mitogen-activated protein kinase kinase 4
- MAPK10 (mitogen-activated protein kinase 10): Mitogen-activated protein kinase 10
- ARRB2 (arrestin beta 2): Beta-arrestin-2

Complex: ARRB2-MAP2K4-MAPK10 complex
The data suggest that ASK1 binds directly to beta -arrestin 2, and MKK4 interacts indirectly with beta -arrestin 2 via ASK1 or JNK3, thus forming a complete MAPK module.
Synonyms: MKK4-ARRB2-JNK3 complex
Functions: MAPK cascade; JNK cascade; mitogen-activated protein kinase kinase binding
